Ldlr, low density lipoprotein receptor (Mus musculus)

Lipid-related gene in the LIPID MAPS Proteome Database (LMP002476). Gene ID 16835. UniProt P35951.

Synonyms: Hlb301
Map Location: 9 A3 9 7.87 cM
Function: Binds LDL, the major cholesterol-carrying lipoprotein of plasma, and transports it into cells by endocytosis. In order to be internalized, the receptor-ligand complexes must first cluster into clathrin-coated pits.
Ptm: Ubiquitinated by MYLIP leading to degradation. {ECO:0000250}.
Similarity: Belongs to the LDLR family. {ECO:0000305}.
Similarity: Contains 3 EGF-like domains. {ECO:0000255 PROSITE- ProRule:PRU00076}.
Similarity: Contains 6 LDL-receptor class B repeats. {ECO:0000255 PROSITE-ProRule:PRU00461}.
Similarity: Contains 7 LDL-receptor class A domains. {ECO:0000255 PROSITE-ProRule:PRU00124}.
Subcellular Location: Cell membrane; Single-pass type I membrane protein. Endomembrane system; Single-pass type I membrane protein. Membrane, clathrin-coated pit {ECO:0000250}; Single-pass type I membrane protein {ECO:0000250}. Golgi apparatus {ECO:0000250}. Early endosome {ECO:0000250}. Late endosome {ECO:0000250}. Cell surface {ECO:0000250}. Lysosome {ECO:0000250}. Note=Found distributed from the plasma membrane to intracellular compartments. Localizes to the Golgi apparatus, early and late endosomes/lysosomes and cell surface in the presence of PCSK9 (By similarity). {ECO:0000250}.
Subunit: Interacts with LDLRAP1, ARRB1, SNX17. Interacts (via NPXY motif) with DAB2 (via PID domain); the interaction is impaired by tyrosine phosphorylation of the NPXY motif. Interacts with the full length immature form of PCSK9 (via C-terminus). {ECO:0000269 PubMed:11247302, ECO:0000269 PubMed:12169628}.
KEGG pathways: Ovarian steroidogenesis
GO function: calcium ion binding (IEA); low-density lipoprotein particle binding (IDA); low-density lipoprotein receptor activity (IDA); very-low-density lipoprotein particle receptor activity (IDA)
GO process: cholesterol homeostasis (IMP); cholesterol import (IMP); cholesterol metabolic process (IMP); cholesterol transport (IMP); intestinal cholesterol absorption (IEA); lipid metabolic process (IGI); lipoprotein catabolic process (IDA); lipoprotein metabolic process (IGI); low-density lipoprotein particle clearance (IMP); phospholipid transport (IMP); positive regulation of triglyceride biosynthetic process (IMP); receptor-mediated endocytosis (IDA); regulation of cholesterol homeostasis (IMP); regulation of phosphatidylcholine catabolic process (IMP)
GO component: cell surface (ISS); coated pit (IEA); early endosome (ISS); endosome (IDA); external side of plasma membrane (IEA); Golgi apparatus (ISS); integral component of membrane (IEA); late endosome (ISS); low-density lipoprotein particle (IEA); lysosome (ISS); plasma membrane (TAS); receptor complex (ISO)
Domains: EGF-like calcium-binding domain; EGF-like calcium-binding, conserved site; EGF-like, conserved site; EGF-type aspartate/asparagine hydroxylation site; Epidermal growth factor-like domain; Insulin-like growth factor binding protein, N-terminal; LDLR class B repeat; Low-density lipoprotein (LDL) receptor class A repeat; Low-density lipoprotein (LDL) receptor class A, conserved site; Six-bladed beta-propeller, TolB-like